A mathematical model

Component membrane
  values: V = -85.3577 millivolt, R = 8314.47 millijoule per mole kelvin, T = 310 kelvin, F = 96485.3 coulomb per mole, Cm = 9.5e-05 microF, stim_start = 0.02 second, stim_end = 9 second, stim_period = 0.5 second, stim_duration = 0.002 second, stim_amplitude = -1.8 nanoA
  i_Stim = {stim_amplitude if time >= stim_start and time <= stim_end and time - stim_start - floor((time - stim_start) / stim_period) * stim_period <= stim_duration; otherwise 0}
  d(V)/dtime = (-1) / Cm * (i_Stim + i_K1 + i_to + i_K + i_NaK + i_Na + i_b_Na + i_Ca_L_Na_cyt + i_Ca_L_Na_ds + i_NaCa_cyt + i_NaCa_ds + i_Ca_L_Ca_cyt + i_Ca_L_Ca_ds + i_Ca_L_K_cyt + i_Ca_L_K_ds + i_b_Ca + i_b_K)
Component reversal_potentials
  E_Na = R * T / F * ln(Na_o / Na_i)
  E_K = R * T / F * ln(K_o / K_i)
  E_Ca = 0.5 * R * T / F * ln(Ca_o / Ca_i)
  E_mh = R * T / F * ln((Na_o + 0.12 * K_o) / (Na_i + 0.12 * K_i))
Component time_independent_potassium_current
  values: K_mk1 = 10 millimolar, g_K1 = 0.12 microS
  i_K1 = g_K1 * K_o / (K_o + K_mk1) * (V - E_K) / (1 + exp((V - E_K + 10) * F * 1.67 / (R * T)))
Component time_dependent_potassium_current
  values: i_K_max = 1.5 nanoA
  I_K = i_K_max * (K_i - K_o * exp((-V) * F / (R * T))) / 140
  i_K = x * I_K
Component time_dependent_potassium_current_x_gate
  values: x = 3.5095e-06, delta_x = 0.0001 millivolt
  E0_x = V + 22 - 40
  alpha_x = {2.5 if abs(E0_x) < delta_x; otherwise 3 * 0.5 * E0_x / (1 - exp((-E0_x) / 5))}
  beta_x = {2.5 if abs(E0_x) < delta_x; otherwise 3 * 0.178 * E0_x / (exp(E0_x / 15) - 1)}
  d(x)/dtime = alpha_x * (1 - x) - beta_x * x
Component fast_sodium_current
  values: g_Na = 0.6 microS
  i_Na = g_Na * m^3 * h * (V - E_mh)
Component fast_sodium_current_m_gate
  values: m = 0.00448, delta_m = 1e-05 millivolt
  E0_m = V + 41
  alpha_m = {2000 if abs(E0_m) < delta_m; otherwise 200 * E0_m / (1 - exp((-0.1) * E0_m))}
  beta_m = 8000 * exp((-0.056) * (V + 66))
  d(m)/dtime = alpha_m * (1 - m) - beta_m * m
Component fast_sodium_current_h_gate
  values: h = 0.9704, shift_h = 0 millivolt
  alpha_h = 20 * exp((-0.125) * (V + 75 - shift_h))
  beta_h = 2000 / (1 + 320 * exp((-0.1) * (V + 75 - shift_h)))
  d(h)/dtime = alpha_h * (1 - h) - beta_h * h
Component sodium_background_current
  values: g_bna = 0.0001 microS
  i_b_Na = g_bna * (V - E_Na)
Component potassium_background_current
  values: g_bk = 0.004 microS
  i_b_K = g_bk * (V - E_K)
Component L_type_Ca_channel
  values: P_Ca_L = 0.045 nanoA per millimolar, P_CaK = 0.003, P_CaNa = 0.01, Km_f2 = 100000 millimolar, Km_f2ds = 0.001 millimolar, R_decay = 20 per second, FrICa = 1
  i_Ca_L_Ca_cyt = (1 - FrICa) * 4 * P_Ca_L * d * f * f2 * (V - 50) * F / (R * T) / (1 - exp((-(V - 50)) * F * 2 / (R * T))) * (Ca_i * exp(100 * F / (R * T)) - Ca_o * exp((-(V - 50)) * F * 2 / (R * T)))
  i_Ca_L_K_cyt = (1 - FrICa) * P_CaK * P_Ca_L * d * f * f2 * (V - 50) * F / (R * T) / (1 - exp((-(V - 50)) * F / (R * T))) * (K_i * exp(50 * F / (R * T)) - K_o * exp((-(V - 50)) * F / (R * T)))
  i_Ca_L_Na_cyt = (1 - FrICa) * P_CaNa * P_Ca_L * d * f * f2 * (V - 50) * F / (R * T) / (1 - exp((-(V - 50)) * F / (R * T))) * (Na_i * exp(50 * F / (R * T)) - Na_o * exp((-(V - 50)) * F / (R * T)))
  i_Ca_L_Ca_ds = FrICa * 4 * P_Ca_L * d * f * f2ds * (V - 50) * F / (R * T) / (1 - exp((-(V - 50)) * F * 2 / (R * T))) * (Ca_i * exp(100 * F / (R * T)) - Ca_o * exp((-(V - 50)) * F * 2 / (R * T)))
  i_Ca_L_K_ds = FrICa * P_CaK * P_Ca_L * d * f * f2ds * (V - 50) * F / (R * T) / (1 - exp((-(V - 50)) * F / (R * T))) * (K_i * exp(50 * F / (R * T)) - K_o * exp((-(V - 50)) * F / (R * T)))
  i_Ca_L_Na_ds = FrICa * P_CaNa * P_Ca_L * d * f * f2ds * (V - 50) * F / (R * T) / (1 - exp((-(V - 50)) * F / (R * T))) * (Na_i * exp(50 * F / (R * T)) - Na_o * exp((-(V - 50)) * F / (R * T)))
  i_Ca_L = i_Ca_L_Ca_cyt + i_Ca_L_K_cyt + i_Ca_L_Na_cyt + i_Ca_L_Ca_ds + i_Ca_L_K_ds + i_Ca_L_Na_ds
Component L_type_Ca_channel_d_gate
  values: d = 4.171e-12, speed_d = 10
  E0_d = V + 24 - 20
  alpha_d = {120 if abs(E0_d) < 0.0001; otherwise 30 * E0_d / (1 - exp((-E0_d) / 3))}
  beta_d = {120 if abs(E0_d) < 0.0001; otherwise 12 * E0_d / (exp(E0_d / 7.5) - 1)}
  d(d)/dtime = speed_d * (alpha_d * (1 - d) - beta_d * d)
Component L_type_Ca_channel_f_gate
  values: f = 0.999997, speed_f = 2, delta_f = 0.0001 millivolt
  E0_f = V + 34 - 10
  alpha_f = {25 if abs(E0_f) < delta_f; otherwise 6.25 * E0_f / (exp(E0_f / 5.5) - 1)}
  beta_f = 12 / (1 + exp((-1) * (V + 34) / 5.5))
  d(f)/dtime = speed_f * (alpha_f * (1 - f) - beta_f * f)
Component L_type_Ca_channel_f2_gate
  values: f2 = 0.99279
  d(f2)/dtime = 1 - 1 * (Ca_i / (Km_f2 + Ca_i) + f2)
Component L_type_Ca_channel_f2ds_gate
  values: f2ds = 0.459
  d(f2ds)/dtime = R_decay * (1 - (Ca_ds / (Km_f2ds + Ca_ds) + f2ds))
Component calcium_background_current
  values: g_bca = 0.00025 microS
  i_b_Ca = g_bca * (V - E_Ca)
Component transient_outward_current
  values: g_to = 0.048 microS, g_tos = 0.15
  i_to = g_to * (g_tos + s * (1 - g_tos)) * r * (V - E_K)
Component transient_outward_current_s_gate
  values: s = 0.9379
  alpha_s = 0.26 * 0.033 * exp((-V) / 14.875)
  beta_s = 0.26 * 33 / (1 + exp((-(V + 10)) / 7))
  d(s)/dtime = alpha_s * (1 - s) - beta_s * s
Component transient_outward_current_r_gate
  values: r = 2.6578e-05
  d(r)/dtime = 333 * (1 / (1 + exp((-(V + 4 - 24)) / 10)) - r)
Component sodium_potassium_pump
  values: i_NaK_max = 0.7 nanoA, K_mK = 1 millimolar, K_mNa = 40 millimolar
  i_NaK = i_NaK_max * K_o / (K_mK + K_o) * Na_i / (K_mNa + Na_i)
Component sodium_calcium_exchanger
  values: k_NaCa = 0.0002 nanoA, n_NaCa = 3, d_NaCa = 0.001, gamma = 0.5, FRiNaCa = 0.001
  i_NaCa_cyt = (1 - FRiNaCa) * k_NaCa * (exp(gamma * (n_NaCa - 2) * V * F / (R * T)) * Na_i^n_NaCa * Ca_o - exp((gamma - 1) * (n_NaCa - 2) * V * F / (R * T)) * Na_o^n_NaCa * Ca_i) / ((1 + d_NaCa * (Ca_i * Na_o^n_NaCa + Ca_o * Na_i^n_NaCa)) * (1 + Ca_i / 0.0069))
  i_NaCa_ds = FRiNaCa * k_NaCa * (exp(gamma * (n_NaCa - 2) * V * F / (R * T)) * Na_i^n_NaCa * Ca_o - exp((gamma - 1) * (n_NaCa - 2) * V * F / (R * T)) * Na_o^n_NaCa * Ca_ds) / ((1 + d_NaCa * (Ca_ds * Na_o^n_NaCa + Ca_o * Na_i^n_NaCa)) * (1 + Ca_ds / 0.0069))
  i_NaCa = i_NaCa_cyt + i_NaCa_ds
Component sarcoplasmic_reticulum_calcium_pump
  values: K_cyca = 0.0003 millimolar, K_xcs = 0.4, K_srca = 0.5 millimolar, alpha_up = 0.4 millimolar per second, beta_up = 0.03 millimolar per second
  K_1 = K_cyca * K_xcs / K_srca
  K_2 = Ca_i + Ca_up * K_1 + K_cyca * K_xcs + K_cyca
  i_up = Ca_i / K_2 * alpha_up - Ca_up * K_1 / K_2 * beta_up
Component calcium_translocation
  i_trans = 50 * (Ca_up - Ca_rel)
Component calcium_release
  values: K_leak_rate = 0.05 per second, K_m_rel = 250 per second, K_m_Ca_cyt = 0.0005 millimolar, K_m_Ca_ds = 0.01 millimolar, ActFrac = 0.0112, ProdFrac = 0.9059
  VoltDep = exp(0.08 * (V - 40))
  CaiReg = Ca_i / (Ca_i + K_m_Ca_cyt)
  CadsReg = Ca_ds / (Ca_ds + K_m_Ca_ds)
  RegBindSite = CaiReg + (1 - CaiReg) * CadsReg
  ActRate = 0 * VoltDep + 500 * RegBindSite^2
  InactRate = 60 + 500 * RegBindSite^2
  SpeedRel = {5 if V < -50; otherwise 1}
  PrecFrac = 1 - ActFrac - ProdFrac
  d(ActFrac)/dtime = PrecFrac * SpeedRel * ActRate - ActFrac * SpeedRel * InactRate
  d(ProdFrac)/dtime = ActFrac * SpeedRel * InactRate - SpeedRel * 1 * ProdFrac
  i_rel = ((ActFrac / (ActFrac + 0.25))^2 * K_m_rel + K_leak_rate) * Ca_rel
Component extracellular_sodium_concentration
  values: Na_o = 148.5 millimolar
Component intracellular_sodium_concentration
  values: Na_i = 6.9366 millimolar
  d(Na_i)/dtime = (-1) / (1 * V_i * F) * (i_Na + i_b_Na + 3 * i_NaK + 3 * i_NaCa_cyt + i_Ca_L_Na_cyt + i_Ca_L_Na_ds)
Component extracellular_calcium_concentration
  values: Ca_o = 2.5 millimolar
Component extracellular_potassium_concentration
  values: K_o = 5.3367 millimolar, K_b = 5.4 millimolar, pf = 0.7 per second
  d(K_o)/dtime = 1 * (i_K1 + i_to + i_Ca_L_K_cyt + i_Ca_L_K_ds + (-2) * i_NaK + i_K + i_b_K) / (1 * V_e * F) - pf * (K_o - K_b)
Component intracellular_potassium_concentration
  values: K_i = 140.096 millimolar
  d(K_i)/dtime = (-1) / (1 * V_i * F) * (i_K1 + i_K + i_Ca_L_K_cyt + i_Ca_L_K_ds + i_to + i_b_K - 2 * i_NaK)
Component intracellular_calcium_concentration
  values: Ca_i = 3.792e-05 millimolar, Ca_ds = 0.00077 millimolar, Ca_up = 0.3342 millimolar, Ca_rel = 0.31007 millimolar, Ca_Calmod = 0.001419 millimolar, Ca_Trop = 0.000932 millimolar, Calmod = 0.02 millimolar, Trop = 0.05 millimolar, alpha_Calmod = 100000 per millimolar second, beta_Calmod = 50 per second, alpha_Trop = 100000 per millimolar second, beta_Trop = 200 per second, radius = 12 micrometre, length = 74 micrometre, V_ds_ratio = 0.1, V_rel_ratio = 0.1, V_e_ratio = 0.4, V_up_ratio = 0.01, Kdecay = 10 per second
  V_Cell = 3.14159 * (radius / 1000)^2 * length / 1000
  V_i_ratio = 1 - V_e_ratio - V_up_ratio - V_rel_ratio
  V_i = V_Cell * V_i_ratio
  V_e = V_Cell * V_e_ratio
  d(Ca_i)/dtime = (-1) / (2 * 1 * V_i * F) * (i_Ca_L_Ca_cyt + i_b_Ca - 2 * i_NaCa_cyt) + Ca_ds * V_ds_ratio * Kdecay + i_rel * V_rel_ratio / V_i_ratio - d(Ca_Calmod)/dtime - d(Ca_Trop)/dtime - i_up
  d(Ca_ds)/dtime = (-1) * i_Ca_L_Ca_ds / (2 * V_ds_ratio * 1 * V_i * F) - Ca_ds * Kdecay
  d(Ca_up)/dtime = V_i_ratio / V_up_ratio * i_up - i_trans
  d(Ca_rel)/dtime = V_up_ratio / V_rel_ratio * i_trans - i_rel
  d(Ca_Calmod)/dtime = alpha_Calmod * Ca_i * (Calmod - Ca_Calmod) - beta_Calmod * Ca_Calmod
  d(Ca_Trop)/dtime = alpha_Trop * Ca_i * (Trop - Ca_Trop) - beta_Trop * Ca_Trop

This is Espinosa Model - hypertrophic version (CellML model, repository ModelEngineering/ExplorerSB).



This CellML model runs in both OpenCell and COR to recreate the published results. The model is valid CellML, and the units have been checked and they are consistent. This version of the model is for a hypertrophic heart.
Chronic exposure of adult rats to a simulated altitude of 4500 meters is accompanied by right ventricular hypertrophy which is, at least, partially attributable to an enlargement of right ventricular myocytes. This work contributes to the understanding of cardiovascular system modifications induced by changes in the atmospheric environment.
Hypertrophied myocytes show an important increase in action potential duration, particularly at the delayed phase of the repolarisation. Although it is well known that Ito and ICaL are decreased in hypertrophied rats, we hypothesized that the Na+/Ca2+ exchange current could be implied in the prolongation of action potential duration in hypertrophied cells. The electrophysiological study of myocytes was achieved using the whole cell configuration of the patch clamp technique. This configuration was obtained in two ways: the conventional broken patch technique, which allows to control the internal medium composition and to buffer the intracellular calcium, and the perforated patch technique which allows to respect the internal composition of each cell.
In order to test for the implication of Na+/Ca2+ exchange current, we compared the action potentials obtained in control and in hypertrophied cells, in ionic conditions where the Na+/Ca2+ exchanger was either present or blocked.
The Na+/Ca2+ exchanger current measured in voltage clamp conditions was also compared in control and hypertrophied cells.
Our results clearly show and implication of Na+/Ca2+ exchanger current in the prolongation of action potentials recorded in hypertrophied cells. Concerning the underlying mechanisms, the voltage clamp experiments show that the increased exchanger current is induced by a modification of the driving force for the exchanger rather than by a modification of 'conductance' or density of Na+/Ca2+ exchanger proteins. The modification of the driving force could be induced by a change in the regulation of calcium concentration by the sarcoplasmic reticulum or by the action potential duration itself.
The experimental data acquired in this study, were used in a mathematical simulation of the action potential (Oxsoft Heart model). One of the most interesting result obtained by this method is the high implication of a persistent sodium current in the hypertrophied cell action potentials.
This model was taken from the PhD thesis of Leon Espinosa:
L'Echange Na+ /Ca2+ dans l'Hypertrophie Ventriculaire D'Altitude chez le Rat: Etude Electrophysiologique et Utilisation du Modele "Oxsoft Heart", Leon Espinosa, 1998.